Organism: Pseudomonas aeruginosa PAO1
Source: PAMDB

Proteins
Enolase (eno, PA3635); Phosphoglycerate kinase (pgk, PA0552); Fructose-1,6-bisphosphatase class 1 (fbp, PA5110); Phosphoglucomutase (pgm, PA5131); fructose-1,6-bisphosphate aldolase Fructose-1,6-bisphosphate triosephosphate-lyase (fda, PA0555); Triosephosphate isomerase (tpiA, PA4748); Pyruvate kinase I (pykF, PA1498); Phosphoenolpyruvate synthase (ppsA, PA1770); Glyceraldehyde-3-phosphate dehydrogenase A (gapA, PA3195); Pyruvate kinase II (pykA, PA4329); probable glyceraldehyde-3-phosphate dehydrogenase (PA3001); probable aldolase (PA2843); probable aldolase (PA3430); probable aldolase (PA0224); probable aldolase 4-hydroxy-2-oxoglutarate aldolase; 2-keto-3-deoxy-6-phosphogluconate aldolase (PA3131); probable glyceraldehyde-3-phosphate dehydrogenase triosephosphate dehydrogenase (PA2323)

Metabolites
Hydrogen ion; ATP; ADP; AMP; Water; NADH; NAD+; phosphate; pyruvate; phosphoenolpyruvate; glycerone phosphate; 3-phospho-D-glycerate; D-glyceraldehyde 3-phosphate; 1,3-bisphospho-D-glycerate; 2-phospho-D-glycerate; β-D-fructofuranose 6-phosphate; fructose 1,6-bisphosphate

Reactions of these enzymes among the pathway's metabolites
1. fructose 1,6-bisphosphate <=> glycerone phosphate + D-glyceraldehyde 3-phosphate; enzyme: fructose-1,6-bisphosphate aldolase Fructose-1,6-bisphosphate triosephosphate-lyase (fda), probable aldolase (PA2843), probable aldolase (PA3430), probable aldolase 4-hydroxy-2-oxoglutarate aldolase; 2-keto-3-deoxy-6-phosphogluconate aldolase (PA3131)

Pathway: glycolysis II (from fructose 6-phosphate) (PWY-5484)